CALB1: innate immunity interactions
Curated in InnateDB. Organism: Homo sapiens.

- CALB1 interacts with IKBKG (physical association). affinity chromatography technology, PMID 20098747; protein array, PMID 20098747; pull down, epithelial cell, embryonic kidney cell line, PMID 20098747; anti tag coimmunoprecipitation, epithelial cell, embryonic kidney cell line, PMID 20098747